Organism: Homo sapiens

Regulation collected from pathway and interaction resources:
Binding partners, no direction known: RAB27A [HINT, HPRD; PMID 14699162, 16278825, 25312756]

Intercellular roles and location: ecm, intracellular

Target: UNC13D
Identifier: Q70J99
Protein name: Protein unc-13 homolog D